1-ACYL-2-LINOLEOYL-SN-GLYCERO-3-PHOSPHOC (cpd21763) in ModelSEED biochemistry

formula C27H49NO8PR, charge 0; SMILES *C(=O)OC[C@H](COP(=O)([O-])OCC[N+](C)(C)C)OC(=O)CCCCCCC/C=C\C/C=C\CCCCC

Synonyms: a 1-acyl-2-linoleoyl-sn-glycero-3-phosphocholine

MetaCyc 1-ACYL-2-LINOLEOYL-SN-GLYCERO-3-PHOSPHOC

Formed in:
- NAD + 1-ACYL-2-OLEOYL-SN-GLYCERO-3-PHOSPHOCHOL <=> NADH + H+ + 1-ACYL-2-LINOLEOYL-SN-GLYCERO-3-PHOSPHOC (rxn20576, EC 1.3.1.35)
- O2 + 2 H+ + 1-ACYL-2-OLEOYL-SN-GLYCERO-3-PHOSPHOCHOL + 2 FERROCYTOCHROME-B5 <=> 2 H2O + 1-ACYL-2-LINOLEOYL-SN-GLYCERO-3-PHOSPHOC + 2 FERRICYTOCHROME-B5 (rxn44149)